Curated chemical-gene interactions, Comparative Toxicogenomics Database
Organism: Rattus norvegicus

The compound results in increased phosphorylation of protein:
- Mapt (PMID 11388372)

The compound results in decreased expression of protein:
- Nos1 (PMID 10428068)

Interactions in context:
- the compound inhibits the reaction [Excitatory Amino Acid Agents results in increased metabolism of MAP2 protein] (PMID 10428068)

Compound: aluminum sulfate (MeSH C041524)
